Arylamine N-acetyltransferase 2 (gene NAT2, UniProt A4Z787, HMDBP09138, locus 8p22)

Organism: Homo sapiens
Type: enzyme
General function: Involved in acetyltransferase activity
Domains: Acetyltransf_2 (PF00797)

Reactions:
Acetyl-CoA+an arylamine = Coenzyme A+an N-acetylarylamine (experimental data)
Paraxanthine = 5-Acetylamino-6-formylamino-3-methyluracil (experimental data; R07940)
reaction R08036 (experimental data)
reaction R08248 (experimental data)
reaction R08250 (experimental data)

Associated metabolites:
Aniline; 3-Aminosalicylic acid

Gene Ontology:
Function: catalytic activity; transferase activity; transferase activity, transferring acyl groups; transferase activity, transferring acyl groups other than amino-acyl groups; acyltransferase activity; acetyltransferase activity
Process: metabolic process

References:
PMID 18304320